TACO1: innate immunity interactions
Curated in InnateDB. Organism: Homo sapiens.

APP interacts with TACO1 (physical association). protein array, PMID 21832049